Reaction: O2 + Butanoyl-CoA <-> H2O2 + Crotonoyl-CoA (SABIO-RK)
MetaNetX Reaction: MNXR127857
Rhea Reaction: 41967

Candida tropicalis: acyl-CoA oxidase (EC 1.3.3.6), POX2 (P11356), POX4 (P06598), POX5 (P08790). Source: Acyl-CoA oxidase from Candida tropicalis (PMID 518611).
  - Butanoyl-CoA + O2 => H2O2 + Crotonoyl-CoA; cofactor FAD